Characterised fungal biosynthetic genes: UCS1025A (FunBGCs)

Organism: Acremonium sp. KY4917

Genes, in cluster order
- ucsH (QBC88152.1; 409 aa, +): Diels-Alderase UcsH